holo-[D-alanyl-carrier protein] (cpd42637) in ModelSEED biochemistry

Formed in:
- CoA + apo-[D-alanyl-carrier protein] <=> Adenosine 3-5-bisphosphate + H+ + holo-[D-alanyl-carrier protein] (rxn54092)
Consumed in:
- ATP + D-Alanine + holo-[D-alanyl-carrier protein] <=> PPi + AMP + D-alanyl-[D-alanyl-carrier protein] (rxn53832)
- (D-alanyl)adenylate + holo-[D-alanyl-carrier protein] <=> AMP + H+ + D-alanyl-[D-alanyl-carrier protein] (rxn53833)